Citric Acid
Homo sapiens, Comparative Toxicogenomics Database, MeSH D019343

Citric Acid results in decreased expression of mRNA:
- CCL2, CLDN1, CXCL8, EREG, ICAM1, LIF, SERPINB2, TNFAIP2 (PMID 37149095)

Citric Acid results in increased expression of mRNA:
- MKRN3, SMAD6, TRDV1 (PMID 37149095)
- ANGPTL3 (PMID 27089845)

Citric Acid results in increased expression of:
- MIR218-2, MIR378D1, RNU6-612P, RRN3P2 (PMID 37149095)

Citric Acid results in decreased activity of protein:
- CAT (PMID 24745150)
- HLCS (PMID 26303405)

Citric Acid results in increased activity of protein:
- KLK5 (PMID 16517595)
- TRPV1 (PMID 22566028)

Citric Acid results in increased secretion of protein:
- MUC5AC (PMID 22566028)

Interactions in context:
- [Citric Acid co-treated with zinc chloride] results in decreased activity of ACO2 protein (PMID 16624386)
- APP protein mutant form results in decreased abundance of Citric Acid (PMID 39172838)
- PF-06840003 inhibits the reaction [APP protein mutant form results in decreased abundance of Citric Acid] (PMID 39172838)
- [Citric Acid co-treated with zinc chloride] results in increased expression of BAX protein (PMID 16624386)
- [Silver analog co-treated with Citric Acid] results in increased expression of BAX mRNA (PMID 27021274)
- [Citric Acid co-treated with zinc chloride] results in decreased expression of BCL2 protein (PMID 16624386)
- [Silver analog co-treated with Citric Acid] results in increased expression of BCL2 mRNA (PMID 27021274)
- [Citric Acid co-treated with zinc chloride] results in decreased expression of BCL2L1 protein (PMID 16624386)
- [Citric Acid co-treated with zinc chloride] results in increased activity of CASP12 protein (PMID 16624386)
- [Citric Acid co-treated with zinc chloride] results in increased activity of CASP3 protein (PMID 16624386)
- Quercetin inhibits the reaction [Citric Acid results in decreased activity of CAT protein] (PMID 24745150)
- [Silver analog co-treated with Citric Acid] results in increased secretion of CCL2 protein (PMID 27021274)
- [Silver analog co-treated with Citric Acid] results in decreased expression of CCNB1 mRNA (PMID 27021274)
- Citric Acid inhibits the reaction [Dinitrochlorobenzene results in increased expression of CD86 protein] (PMID 29743441)
- Citric Acid inhibits the reaction [imidazolidinyl urea results in increased expression of CD86 protein] (PMID 29743441)
- [Silver analog co-treated with Citric Acid] affects the expression of CDK2 mRNA (PMID 27021274)
- [Citric Acid co-treated with zinc chloride] results in increased expression of CDKN1A protein (PMID 16624386)
- Citric Acid inhibits the reaction [Aluminum Chloride binds to and results in decreased activity of GLUD1 protein] (PMID 14625697)
- Citric Acid inhibits the reaction [Dinitrochlorobenzene results in increased expression of ICAM1 protein] (PMID 29743441)
- Citric Acid inhibits the reaction [imidazolidinyl urea results in increased expression of ICAM1 protein] (PMID 29743441)
- MAPT protein mutant form results in decreased abundance of Citric Acid (PMID 39172838)
- PF-06840003 inhibits the reaction [MAPT protein mutant form results in decreased abundance of Citric Acid] (PMID 39172838)
- Capsaicin promotes the reaction [Citric Acid results in increased secretion of MUC5AC protein] (PMID 22566028)
- capsazepine inhibits the reaction [Citric Acid results in increased secretion of MUC5AC protein] (PMID 22566028)
- Citric Acid promotes the reaction [Resveratrol results in decreased activity of PFKM protein] (PMID 23454376)
- Lithium promotes the reaction [SLC13A2 protein results in increased uptake of Citric Acid] (PMID 12826022)
- SLC13A2 protein results in increased uptake of Citric Acid (PMID 12826022)
- SLC13A5 protein affects the uptake of Citric Acid (PMID 30054523)
- [Citric Acid co-treated with zinc chloride] results in decreased activity of TERT protein (PMID 16624386)
- Citric Acid promotes the reaction [Chromium binds to TF protein] (PMID 1375080)
- capsazepine inhibits the reaction [Citric Acid results in increased activity of TRPV1 protein] (PMID 22566028)
- VEGFA protein binds to Citric Acid analog (PMID 22154009)

Effects on cell and tissue processes:
- [Glycerol co-treated with Nicotine co-treated with Citric Acid] results in decreased active monoatomic ion transmembrane transporter activity, in Lung, Epithelial Cells (PMID 30576219)
- [Silver analog co-treated with Citric Acid] results in increased apoptotic process, in Keratinocytes, Cell Line (PMID 27021274)
- [Silver analog co-treated with Citric Acid] results in decreased cell population proliferation, in Keratinocytes, Cell Line (PMID 27021274)
- [aristolochic acid I affects cellular metabolic process] which results in increased abundance of Citric Acid, in Kidney, Cell Line (PMID 33212167)
- [Glycerol co-treated with Nicotine co-treated with Citric Acid] results in decreased chloride transport, in Lung, Epithelial Cells (PMID 30576219)
- [Isoniazid affects citrate metabolic process] which results in decreased abundance of Citric Acid, in Hep G2 Cells (PMID 40015660)
- [[Plasticizers co-treated with Cosmetics co-treated with Flame Retardants co-treated with perfluorooctanoic acid co-treated with Phytoestrogens] affects citrate metabolic process] which affects the abundance of Citric Acid, in MCF-7 Cells (PMID 33325755)
- [[4-phenyl-5-(4-nitrocinnamoyl)-1,3,4-thiadiazolium-2-phenylamine co-treated with Glucose] results in increased citrate synthase activity] which results in increased abundance of Citric Acid, in Brain, Cell Line, Tumor (PMID 35420333)
- Citric Acid results in decreased complement activation (PMID 7108352)
- Citric Acid results in decreased glutathione peroxidase activity, in Erythrocytes (PMID 24745150)
- Quercetin inhibits the reaction [Citric Acid results in decreased glutathione peroxidase activity], in Erythrocytes (PMID 24745150)
- Quercetin inhibits the reaction [Citric Acid results in decreased glutathione transferase activity], in Erythrocytes (PMID 24745150)
- Citric Acid results in increased intracellular pH reduction, in THP-1 Cells (PMID 29743441)
- Citric Acid results in increased lipid catabolic process, in Erythrocytes (PMID 24745150)
- Quercetin inhibits the reaction [Citric Acid results in increased lipid catabolic process], in Erythrocytes (PMID 24745150)
- [Silver analog co-treated with Citric Acid] results in increased negative regulation of mitotic cell cycle, in Keratinocytes, Cell Line (PMID 27021274)
- [ortho-topolin riboside affects organic acid metabolic process] which results in decreased abundance of Citric Acid, in A549 Cells (PMID 35066937)
- [Silver analog co-treated with Citric Acid] results in increased reactive oxygen species biosynthetic process, in Keratinocytes, Cell Line (PMID 27021274)
- [epigallocatechin gallate affects regulation of cellular metabolic process] which results in increased abundance of Citric Acid, in HT29 Cells (PMID 32512070)
- [ochratoxin A affects regulation of cellular metabolic process] which results in increased abundance of Citric Acid, in Kidney Tubules, Proximal, Cell Line (PMID 30559759)
- Citric Acid results in decreased superoxide dismutase activity, in Erythrocytes (PMID 24745150)
- Quercetin inhibits the reaction [Citric Acid results in decreased superoxide dismutase activity], in Erythrocytes (PMID 24745150)
